# STAR, steroidogenic acute regulatory protein (Macaca mulatta)

Lipid-related gene in the LIPID MAPS Proteome Database (LMP014926). Gene ID 699515. UniProt F7GCG0.

Alternate names: steroidogenic acute regulatory protein, mitochondrial;
Map Location: chromosome:8
Similarity: Contains START domain.
KEGG pathways: Ovarian steroidogenesis
GO function: lipid binding (IEA)
Domains: START-like domain; START_lipid-bd_dom; Steroidogenic acute regulatory protein-like